Reaction catalysed:
- 4,4-dimethyl-5alpha-cholest-7-en-3beta-ol + 6 Fe(II)-[cytochrome b5] + 3 O2 + 5 H(+) = 4alpha-carboxy-4beta-methyl-5alpha-cholest-7-ene-3beta-ol + 6 Fe(III)-[cytochrome b5] + 4 H2O
Rhea reactions: 4,4-dimethyl-5alpha-cholest-7-en-3beta-ol + 6 Fe(II)-[cytochrome b5] + 3 O2 + 5 H(+) = 4alpha-carboxy-4beta-methyl-5alpha-cholest-7-ene-3beta-ol + 6 Fe(III)-[cytochrome b5] + 4 H2O (RHEA:55220)
Cofactors recorded on its proteins: Fe cation (16)
Pathways recorded on its proteins:
- Steroid biosynthesis; zymosterol biosynthesis; zymosterol from lanosterol (11)
- Steroid biosynthesis; cholesterol biosynthesis (6)

Swiss-Prot proteins (16 in 11 organisms):
- Arabidopsis thaliana (Mouse-ear cress): SMO1-1 (Q8L7W5), SMO1-2 (Q1EC69), SMO1-3 (F4JLZ6), SMO2-1 (Q9ZW22), SMO2-2 (Q8VWZ8)
- Candida albicans (strain SC5314 / ATCC MYA-2876) (Yeast): ERG25 (O59933)
- Danio rerio (Zebrafish) (Brachydanio rerio): msmo1 (Q7ZW77)
- Dictyostelium discoideum (Social amoeba): DDB_G0270946 (Q55D52), DDB_G0269788 (Q55D54)
- Gallus gallus (Chicken): MSMO1 (Q5ZLL6)
- Homo sapiens (Human): MSMO1 (Q15800)
- Macaca fascicularis (Crab-eating macaque) (Cynomolgus monkey): MSMO1 (Q4R4Q4)
- Mus musculus (Mouse): Msmo1 (Q9CRA4)
- Pongo abelii (Sumatran orangutan) (Pongo pygmaeus abelii): MSMO1 (Q5R574)
- Rattus norvegicus (Rat): Msmo1 (O35532)
- Sus scrofa (Pig): MSMO1 (Q6UGB2)

This is EC 1.14.18.9, 4alpha-methylsterol monooxygenase.
Other names: 4-methylsterol oxidase; methylsterol hydroxylase; methylsterol monooxygenase
Class: Oxidoreductases (EC 1.-.-.-) > Acting on paired donors, with incorporation or reduction of molecular oxygen. The oxygen incorporated need not be derived from O2 (EC 1.14.-.-) > With another compound as one donor, and incorporation of one atom of oxygen (EC 1.14.18.-)
Comments:
- This enzyme is found in fungi and animals and catalyzes a step in the biosynthesis of important sterol molecules such as ergosterol and cholesterol, respectively.
- The enzyme acts on the 4alpha-methyl group.
- Subsequent decarboxylation by EC 1.1.1.170 occurs concomitantly with epimerization of the remaining 4beta-methyl into the 4alpha position, thus making it a suitable substrate for a second round of catalysis. cf. EC 1.14.13.246, EC 1.14.18.10 and EC 1.14.18.11.
- Formerly EC 1.14.13.72 and EC 1.14.99.16.
